MNXR114288: methyl-(2E,6E,10R,11S)-10,11-epoxy-7-ethyl-3,11-dimethyl-2,6-tridecadienoate acylhydrolase

Reaction: juvenile hormone I carboxylate (MNXM146575) + H(+) (MNXM1) + methanol (MNXM729799) = juvenile hormone I (MNXM58578) + H2O (WATER)
Mass and charge balanced.
EC numbers: 3.1.1.59 (juvenile-hormone esterase)

The same reaction in each source database:
- KEGG R10983 (methyl-(2E,6E,10R,11S)-10,11-epoxy-7-ethyl-3,11-dimethyl-2,6-tridecadienoate acylhydrolase): Juvenile hormone I + H2O <=> Juvenile hormone I acid + Methanol
- MetaCyc RXN-16609: juvenile hormone I + H2O = juvenile hormone I acid + methanol + H+
- Rhea 46916: juvenile hormone I + H2O = juvenile hormone I carboxylate + methanol + H(+)
- ModelSEED rxn44420: H2O + Juvenile hormone I = H+ + Methanol + (2E,6E)-10R,11S-(oxiranyl)-7-ethyl-3,11-dimethyl-2,6-tridecadienoate
